abrine
Mus musculus, Comparative Toxicogenomics Database, MeSH C496492

Abrine results in increased expression of mRNA:
- Acr, Ada, Adam21, Adam4, Adgre4, Adprhl1, Ahnak, Aire, Alox5, Angpt1, Apol6, Arhgap31, Arhgef12, Asb5, Asprv1, Bcl3, Braf, C3, C4b, C4bp, Casp4, Ccl17, Ccl2, Ccl4, Ccl5, Ccl8, Ccrl2, Cd244a, Cebpb, Cela1, Cfb, Cflar, Chil3, Cidec, Ciita, Clcnka, Clcnkb, Cnr2, Col8a1, Comp, Creb3l4, Creg2, Csf2rb2, Csf3, Cxcl1, Cxcl10, Cxcl13, Cxcl9, Cxcr4, Cytip, Dars1, Dcdc2a, Dnaaf1, Dock7, Dpp3, Egfbp2, Elf4, Epha2, F10, Fbxl13, Fbxl9, Fcgbp, Fermt1, Fgf10, Folr1, Fsip1, Fstl3, Gbp2b, Gp5, Gpr173, Gpr179, Gpr65, Grp, Gtf2h5, H2-Aa, H2-Ab1, H2-Eb1, Hbp1, Hcar2, Hfe, Hmx3, Htr5b, Htra4, Icam1, Icosl, Ighm, Igkv3-4, Iglv1, Ikbkg, Il17c, Il1r2, Il20rb, Irf1, Itga4, Jchain, Kalrn, Klhl7, Klk4, Ksr1, Lama3, Lhx9, Lilra6, Lrg1, Lrp2, Lrrc17, Ltb4r1, Maff, Map3k6, Mapk13, Mmp9, Myc, Nepn, Neurod1, Nfe2l2, Nr5a2, Nrl, Nrp1, Nsmce3, Ntf3, Olfr197, Omd, Or4c103, Or51a25, Or52e8b, Or8b4, Pakap, Pcdh19, Pdgfd, Pkp2, Plaur, Pmch, Pms1, Prg2, Prkcd, Prox1, Prss16, Prss8, Prtg, Rab11fip1, Rcor1, Ren1, Rlim, Rnf150, Rtp1, S100a8, S100a9, Scara5, Sdcbp2, Senp1, Shank2 (PMID 22595364)
- Sostdc1, Spdef, Ssbp2, Stab2, Stk3, Synm, Tbx21, Tcf23, Thbs4, Tlr7, Tnfrsf13c, Tnfrsf1b, Tnfsf8, Tns1, Trim27, Trp63, Trpc4, Vav2, Wnt11, Zfp459, Zfp59 (PMID 22595364)
- Fasl (PMID 23788630)

Abrine results in decreased expression of mRNA:
- Acap1, Adgrd1, Adgrv1, Agbl3, Akap10, Ankk1, Apln, Arhgef19, Asb2, Bmp10, Calcr, Cavin1, Cbfb, Ccl11, Ccl19, Ccl28, Ccl7, Cd247, Cdh3, Cers6, Cngb3, Col11a1, Col27a1, Cr2, Creb3l1, Ctnnd1, Cts3, Cxcl12, Cxcl5, Dclre1c, Dcst1, Dgkb, Dgkk, Dhx58, Dnah8, Dnajc5b, Dsc2, Dsc3, Eef2k, Egr2, Eps15, Erbb4, Erc2, F2rl3, Fas, Fblim1, Flna, Foxp2, Fus, Fzd5, Gbp4, Gga2, Gnal, Gnb4, Grhl2, Gzma, Gzmb, H1f9, H2-Q1, H2-T22, H2-T24, H2-T3, Hoxa13, Hrh2, Htr2c, Iigp1, Ikzf3, Il2, Il24, Il9, Ints6, Invs, Isl1, Itgax, Itgb3bp, Kcnj1, Kcns2, Klk1b1, Klkb1, Lama4, Lce1a2, Lce1g, Lrrc39, Lst1, Magix, Mapk10, Masp2, Mmp13, Myb, Myo3b, Neurod4, Nkx2-1, Nmu, Nrxn1, Oas2, Or10g1, Or2ag16, Or4a73, Or4c122, Or4f14b, Or51k2, Or51q1c, Or56a5, Or5al5, Or5b116, Or5o1, Or5w22, Or6c203, Or6c210, Or6c217, Or6f1, Or6k14, Or7g20, Or9g4, Or9g4b, Pcdh11x, Pcdh12, Pcsk9, Pdcd11, Pigg, Pilra, Pitx2, Pkhd1, Pkp1, Prok2, Prss2, Prss23, Ptpn7, Ptprb, Rnf20, Scnn1b, Sctr, Serpinb1b, Sertad3, Sh3rf2, Sla2, Slc15a2, Sox5, Spi1, Spon2, Spsb4, Srgap1, Stk25, Tac1, Tgtp1, Tmed3, Tnfrsf10b, Tra2a, Ube2i, Unc5d (PMID 22595364)
- Usp53, Vmn1r208, Vmn1r214, Vmn1r27, Xpnpep3, Zfp101, Zfp207, Zfp28, Zfp33b, Zfp367, Zfp609 (PMID 22595364)

Abrine affects the expression of mRNA:
- Cd74, Ckap5, H2-Q8 (PMID 22595364)

Abrine results in increased expression of protein:
- Fadd, Fas, Fasl (PMID 23788630)

Abrine results in increased activity of protein:
- Dffb (PMID 23788630)

Abrine results in increased cleavage of protein:
- Parp1 (PMID 23788630)

Interactions in context:
- abrine results in increased cleavage of and results in increased activity of CASP3 protein (PMID 23788630)
- abrine results in increased cleavage of and results in increased activity of CASP8 protein (PMID 23788630)
- abrine promotes the reaction [FASLG protein binds to FAS protein] (PMID 23788630)
